Pathway: AMP biosynthesis via de novo pathway
Organism: Brucella melitensis biotype 2 (strain ATCC 23457)

Class: Purine metabolism

Sub-pathway: AMP from IMP
Step 1 of 2: Adenylosuccinate synthetase, gene purA (BMEA_A1736), UniProt C0REU7, EC 6.3.4.4
  IMP + L-aspartate + GTP = N(6)-(1,2-dicarboxyethyl)-AMP + GDP + phosphate + 2 H(+) [RHEA:15753]
  Cofactors: Mg(2+)
  Location: Cytoplasm
  Evidence for the pathway: by sequence model
